# NKX2-2 (NK2 homeobox 2)

Organism: Homo sapiens
Source: OmniPath curated transcription factor targets

Targets, with the resources that list them (6):
- GK (glycerol kinase): KEGG
- DAP (death associated protein): KEGG
- IAPP (islet amyloid polypeptide): KEGG
- GCK (glucokinase): KEGG
- NPPA (natriuretic peptide A): CollecTRI, DoRothEA, TRRUST; PMID 14573514
- ERMN (ermin): CollecTRI, ExTRI, SIGNOR; PMID 21221725
